Type: protein
Organism: Homo sapiens

Curated causal relations that act on it:
- HOXA7 (Homeobox protein Hox-A7) represses the expression of [this protein] by transcriptional regulation (indirect).
  Evidence (PMID 11435435; Homo sapiens): Antisense HOXA7 expression activated transglutaminase 1, involucrin, and keratin 10 message and protein levels, demonstrating that endogenous HOXA7 down-regulates multiple differentiation-specific keratinocyte genes.

Regulated entity: KRT10
Identifier: P13645
Protein name: Keratin, type I cytoskeletal 10